2,2'-thiodiethanol
Homo sapiens, Comparative Toxicogenomics Database, MeSH C047519

Interactions in context:
- ADH1A protein affects the metabolism of 2,2'-thiodiethanol (PMID 16417912)
